EC 3.2.2.22: rRNA N-glycosylase (BRENDA) (part 8 of 11)
Reaction: hydrolysis of the N-glycosylic bond at A-4324 in 28S rRNA from rat ribosomes

Protein in Cinnamomum camphora: studied in [Xu 2000, Pu 1998, Xie 2001, Zhang 2001, Wang 2006a, Wang 2008]; camphor tree, 2 types of ribosome-inactivating proteins: camphorin and cinnamomin (3 isoforms) [Ling 1995]; Q94BW3 [Liu 2017]
Natural substrates and products in Cinnamomum camphora: rRNA + H2O -> ? [Xu 2000, Ling 1995, Pu 1998, Xie 2001]; rRNA + H2O -> ? (cannot inactivate its own autologous ribosome, RIPs are less efficient on plant than on mammalian ribosomes and on naked RNA than on intact ribosomes) [Zhang 2001]; the cytotoxic enzyme inhibits protein synthesis of the targeted BA/F3beta cells, the cytotoxicity is low compared to ricin of Ricinus communis due to the low affinity of the B-chain subunit for the cell surface ligands [Wang 2006a]
Substrates and products in Cinnamomum camphora: rRNA + H2O -> ? (rat 28 S rRNA) [Xu 2000]; damages eukaryotic ribosomes by cleaving the N-glycosidic bond at A4324 of the 28 S rRNA [Ling 1995]; supercoiled double-stranded DNA + H2O -> nicked and linear forms of DNA [Ling 1995]; rRNA + H2O -> ? (cleaves the N-glycosidic bond and removes adenine at A-4324 in 28 S rRNA when intact rat ribosomes are the substrate, cleaves the same N-glycosidic bond in naked 28 S rRNA) [Pu 1998]; rRNA + H2O -> ? [Zhang 2001]; rat 28S rRNA + H2O -> ? [Liu 2017]
KM in Cinnamomum camphora: 0.0011 mM for rRNA (pH 7.6, 35°C, 80S ribosome, cinnamomin) [Ling 1995]; 0.0015 mM for rRNA (pH 7.6, 35°C, naked RNA, cinnamomin) [Ling 1995]
Specific activity in Cinnamomum camphora: specific activity 257.8 units for cinnamomin, 213.2 units for camphorin, 1 unit is the amount of protein necessary for inhibiting protein synthesis by 50% in 0.1 ml rabbit-reticulocyte lysate [Ling 1995]
Function in Cinnamomum camphora: physiological function (cinnamomin potently inhibits the in vitro protein synthesis in the rabbit reticulocyte lysate system or a reconstituted protein synthesis system composed of rat ribosome with IC50 value of about 9.7 nM. The cleavage of supercoiled double-stranded DNA is an intrinsic property of cinnamomin A-chain, its N- and C-terminal regions are required for deadenylation of rRNA and also necessary for deadenylation of supercoiled double-stranded circular DNA) [Liu 2017]
Source tissue in Cinnamomum camphora: seed [Ling 1995, Pu 1998, Xie 2001, Zhang 2001, Wang 2006a, Wang 2008]; leaf [Zhang 2001]
Post-translational modification in Cinnamomum camphora: glycoprotein (camphorin and cinnamomin) [Ling 1995]; glycoprotein (glycosylated B-chain is a lectin) [Xie 2001]; glycoprotein [Liu 2017]
Variants in Cinnamomum camphora: construction of a chimeric enzyme consisting of the A-chain of cinnamomin and the B-chain of ricin or vice versa, the enzyme possessing the cinnamomin B-chain shows lower cytotoxic effects, while the catalytic activity of the A-chains is similar, overview [Wang 2006a]
Subunits in Cinnamomum camphora: dimer (1 * 33000 + 1 * 30000, cinnamomin, SDS-PAGE) [Ling 1995]; monomer (1 * 22500, camphorin, SDS-PAGE) [Ling 1995]; dimer (1 * 30500 + 1 * 34500, cinnamomin, A- and B-chain, SDS-PAGE) [Pu 1998, Xie 2001]; dimer (heterodimer formed by a catalytic subunit A, the A-chain, and a carbohydrate binding subunit B, the B-chain) [Wang 2006a]; x * 61000, SDS-PAGE [Liu 2017]
Molecular weight in Cinnamomum camphora: 22500 Da (1 * 22500, camphorin, SDS-PAGE) [Ling 1995]; 23000 Da (type I RIP, camphorin, gel filtration) [Ling 1995]; 30000 Da (1 * 33000 + 1 * 30000, cinnamomin, SDS-PAGE) [Ling 1995]; 33000 Da (1 * 33000 + 1 * 30000, cinnamomin, SDS-PAGE) [Ling 1995]; 61000 Da (type II RIP, cinnamomin, gel filtration) [Ling 1995]; 30500 Da (1 * 30500 + 1 * 34500, cinnamomin, A- and B-chain, SDS-PAGE) [Pu 1998, Xie 2001]; 34500 Da (1 * 30500 + 1 * 34500, cinnamomin, A- and B-chain, SDS-PAGE) [Pu 1998, Xie 2001]
pI in Cinnamomum camphora: 6.1 (camphorin, isoelectric focusing analysis) [Ling 1995]; 7.82 (cinnamomin 2, isoelectric focusing analysis) [Ling 1995]; 8.1 (cinnamomin 1, isoelectric focusing analysis) [Ling 1995]
Crystal structure in Cinnamomum camphora: 2.8 A resolution, space group P212121, two molecules per asymmetric unit [Wang 2008]
Cloning in Cinnamomum camphora: nucleotide sequence of cDNA of cinnamomin A- and B-chains, transformed into Escherichia coli DH12S [Xie 2001]
Purification in Cinnamomum camphora: 2 types of ribosome-inactivating proteins: camphorin and cinnamomin [Ling 1995]; recombinant protein [Xie 2001]; rapid method for extraction and purification from seed [Wang 2008]
Names used in Cinnamomum camphora: camphorin [Ling 1995]; cinnamomin [Ling 1995, Pu 1998, Xie 2001, Zhang 2001, Wang 2006a, Liu 2017]; RNA N-glycosidase [Wang 2006a]; type II ribosome-inactivating protein [Wang 2006a]; type II RIP [Wang 2006a]

Protein in Suregada multiflora: studied in [Endo 1988c, Brigotti 1995, Brigotti 1996, Barbieri 2000, Peumans 2001, Daubenfeld 2005, Guo 2004, Stirpe 2004, Nimmanapalli 2007, Bertholdo-Vargas 2009, Arfilli 2010, Stirpe 2013]
Reaction and mechanism in Suregada multiflora: A4324 in 28S rRNA + H2O = deadenylated 28S rRNA + adenine (catalytic mechanism) [Stirpe 2004]
Natural substrates and products in Suregada multiflora: rRNA + H2O -> ? [Endo 1988c, Brigotti 1995, Brigotti 1996, Barbieri 2000, Peumans 2001, Stirpe 2013]; gelonin acts as immunotoxin, overview [Stirpe 2004]; depurination of rRNA, N-glycosidase activity, oxidative and genotoxic action on butterfly third instar larvae Anticarsia gemmatalis (soybean caterpillar) and Spodoptera frugiperda (fall armyworm) of the lepidopteran family Noctuidae [Bertholdo-Vargas 2009]
Substrates and products in Suregada multiflora: supercoiled double-stranded DNA + H2O -> nicked and linear forms of DNA (highly purified enzymes depurinate extensively pBR322 circular, supercoiled DNA at neutral pH and exhibit neither DNase nor DNA glycosylase activities, DNA modifications other than depurination may be attributed to contamination with nucleases, gelonin, momordin I, PAP-S, and saporin-S6 do not cleave DNA strands, the only base released is adenine, it may be concluded that polynucleotide:adenosine glycosidase is the enzymatic activity on DNA of these, and possibly all, ribosome-inactivating proteins) [Barbieri 2000]; supercoiled double-stranded DNA + H2O -> nicked and linear forms of DNA [Peumans 2001]; the recombinant gelonin fusion protein inhibits protein synthesis in a rabbit reticulocyte lysate [Guo 2004]; large rRNA + H2O -> ? (depurination of rRNA at a specific site) [Stirpe 2004]; rRNA + H2O -> ? (a total of 20 and 40 microg of ribosome inactivating protein on 1 square cm discs of Physeolus vulgaris leaves, monitoring of weight gain (day 4 and 10), survival rate, DNA lesions, and oxidative status as catalase and superoxide dismutase activities and lipidic peroxidation in third instar butterfly larvae of Noctuidae Anticarsia gemmatalis and Spodoptera frugiperda) [Bertholdo-Vargas 2009]
Cofactors in Suregada multiflora: 3'-immature tRNATrp (gelonin-complemeting tRNA, inactivation of ribosomes by gelonin requires macromolecular cofactors present in post-ribosomal supernatants) [Brigotti 1995]; 3'-immature tRNATrp (beef and rabbit liver tRNA Trp increases inactivation of eukaryotic ribosomes by gelonin in vitro, no reaction with yeast tRNA Trp) [Brigotti 1996]
Specific activity in Suregada multiflora: gelonin: increase in cells that show DNA damage in both species, reduced weight gain of Spodoptera frugiperda (not Anticarsia gemmatalis) on day 4 with 40 microg, no significant increase in weight gain in Anticarsia gemmatalis fed with 40 microg, reduced weight in Anticarsia gemmatalis and Spodoptera frugiperda at day 10 with 40 microg, in Anticarsia gemmatalis 30-40% reduced level of lipid peroxidation with 40 microg, in Spodoptera frugiperda superoxide dismutase inhibition to 20% and reduced catalase activity with 40 microg [Bertholdo-Vargas 2009]
Function in Suregada multiflora: physiological function (gelonin inhibits the binding of Shiga toxin1 to polymorphonuclear leucocytes) [Arfilli 2010]
Source tissue in Suregada multiflora: seed [Endo 1988c, Barbieri 2000, Daubenfeld 2005, Arfilli 2010]
Post-translational modification in Suregada multiflora: glycoprotein (gelonin is glycosylated at N189 showing a glycosylation pattern of GlcNAc2Man3-5Xyl, the glycan structure is typical for plant RIPs, overview) [Daubenfeld 2005]; the enzyme exists in at least three different posttranslationally modified forms, analysis by determination of glycosylation pattern, in-gel digestion, and mass spectrometry, overview [Daubenfeld 2005]
Variants in Suregada multiflora: construction of a mutant gelonin fused to a chitin binding domain-intein, i.e. CBD-intein-Gel [Guo 2004]; construct of recombinant gelonin fused to cytokine B lymphocyte stimulator to specifically target quiescent B-CLL lymphocytes. The construct specifically binds and internalizes through cell-surface receptor BAFF-R into CD19 B-CLL lymphocytes and induces apoptosis at nanomolar concentrations. In contrast, rGel alone is not able to internalize into these leukemic lymphocytes. Mechanistically, the construct inhibits protein synthesis with an IC50 of less than 3 nM compared with more than 5000 nM for rGel toxin alone [Nimmanapalli 2007]
Subunits in Suregada multiflora: monomer [Guo 2004]; monomer (subunit A) [Stirpe 2004]
pH optimum in Suregada multiflora: 7.4 (assay at) [Guo 2004]
Temperature optimum in Suregada multiflora: 37 °C (assay at) [Guo 2004]
Cloning in Suregada multiflora: functional expression of CBD-intein-Gel fusion protein in Escherichia coli strain Bl21(DE3) in inclusion bodies [Guo 2004]
Purification in Suregada multiflora: native gelonin from seeds dialysis of the homogenate, and gel electrophoresis [Daubenfeld 2005]; recombinant refolded CBD-intein-Gel fusion protein from inclusion bodies by chitin affinity chromatography with elution using an intein C-terminal self-cleavage method, 96% purity [Guo 2004]
Renaturation in Suregada multiflora: recombinant CBD-intein-Gel fusion protein expressed in Escherichia coli strain Bl21(DE3) from inclusion bodies by denaturation and stepwise dialysis, 69% of the protein is refolded to the native state in presence of 0.02 mM GSSG and 0.2 mM GSH in 10 mM Tris-HCl, 0.5 M NaCl, pH 8.5, and 0.5 M L-arginine [Guo 2004]
Application in Suregada multiflora: medicine (DNA damaging activity of gelonin may be responsible for the elimination of the parasite 6 Kb extrachromosomal mitochondrial DNA of Plasmodium falciparum infected erythrocytes) [Peumans 2001]; medicine (gelonin acts as immunotoxin) [Stirpe 2004]; medicine (construct of recombinant gelonin fused to cytokine B lymphocyte stimulator to specifically target quiescent B-CLL lymphocytes. The construct specifically binds and internalizes through cell-surface receptor BAFF-R into CD19 B-CLL lymphocytes and induces apoptosis at nanomolar concentrations. In contrast, rGel alone is not able to internalize into these leukemic lymphocytes. Mechanistically, the construct inhibits protein synthesis with an IC50 of less than 3 nM compared with more than 5000 nM for rGel toxin alone) [Nimmanapalli 2007]
Names used in Suregada multiflora: gelonin [Daubenfeld 2005, Guo 2004, Stirpe 2004, Bertholdo-Vargas 2009, Arfilli 2010, Stirpe 2013]; type I ribosome-inactivating protein [Daubenfeld 2005, Guo 2004, Stirpe 2004]; type 1 RIP [Stirpe 2004]; ribosome-inactivating protein [Arfilli 2010, Stirpe 2013]; RIP [Arfilli 2010, Stirpe 2013]

Protein in Shigella dysenteriae: studied in [Yamasaki 2004, Hartley 2004, Stirpe 2004]; isozyme Stx1 [Sestili 2005]
Reaction and mechanism in Shigella dysenteriae: A4324 in 28S rRNA + H2O = deadenylated 28S rRNA + adenine (catalytic mechanism) [Stirpe 2004]
Natural substrates and products in Shigella dysenteriae: the enzyme induces cytokinins, e.g. interleukin-8, the cytotoxic enzyme inhibits protein synthesis by inactivation of ribosomes in target cells, e.g. Caco-2 and Vero cells, the enzyme targets the cell surface of the target cell followed by endocytosis and transport to the endoplasmic reticulum where the active part is set free and translocated to the cytosol dependent on several factors, in the cytosol the toxin attacks its target [Yamasaki 2004]; the enzyme is a cytotoxin inhibiting protein synthesis and DNA lesions repair in human cells and causing apoptosis, in addition, the enzyme causes DNA lesions in human umbilical vein endothelial cells, overview [Sestili 2005]; large rRNA + H2O -> ? (the enzyme highly inhibits protein synthesis by ribosome inactivation via depurination of rRNA at a specific site) [Stirpe 2004]; the enzyme inhibits protein synthesis of the targeted cells and is highly cytotoxic, Shiga toxin causes disruption of human umbilical endothelial cell DNA before activation of caspase 3 [Stirpe 2004]
Substrates and products in Shigella dysenteriae: DNA + H2O -> ? (primarily DNA substrate, polynucleotide:adenosine glycosidase activity) [Hartley 2004]; naked rRNA + H2O -> ? (primarily DNA substrate, polynucleotide:adenosine glycosidase activity) [Hartley 2004]; polyA + H2O -> ? (primarily DNA substrate, polynucleotide:adenosine glycosidase activity) [Hartley 2004]
Inhibitors (-) in Shigella dysenteriae: brefeldin A (inhibits interleukin-8 induction by the enzyme through inhibition of the toxin transport from Golgi to the cytosol, overview) [Yamasaki 2004]; Gb3-liposomes (inhibition of cell toxicity) [Yamasaki 2004]; no inhibition of cell toxicity by Gb4-liposomes, lactose, and sucrose [Yamasaki 2004]
Localisation in Shigella dysenteriae: extracellular (the enzyme enters target cells via its cell surface receptor) [Yamasaki 2004]; extracellular (the toxin is secreted) [Hartley 2004]
Variants in Shigella dysenteriae: a GST-tagged chimeric pentameric mutant enzyme comprising parts of ricin and of Shiga toxin shows no RNA N-glycosidase activity [Yamasaki 2004]
Subunits in Shigella dysenteriae: pentamer (StxB) [Yamasaki 2004]; structure comparison and analysis [Hartley 2004]; dimer (heterodimer formed by a catalytic subunit A and a carbohydrate binding subunit B) [Sestili 2005]; dimer (subunit A and subunit B connected by a disulfide bridge) [Stirpe 2004]
Temperature optimum in Shigella dysenteriae: 37 °C (assay at) [Yamasaki 2004]
Purification in Shigella dysenteriae: recombinant Stx1 expressed in Escherichia coli [Sestili 2005]
Names used in Shigella dysenteriae: RNA N-glycosidase [Yamasaki 2004]; Shiga toxin [Yamasaki 2004, Hartley 2004, Stirpe 2004]; Stx [Yamasaki 2004]; StxB [Yamasaki 2004]; type II ribosome-inactivating protein [Yamasaki 2004, Hartley 2004, Sestili 2005, Stirpe 2004]; PGase [Hartley 2004]; polynucleotide:adenosine glycosidase [Hartley 2004]; Shiga toxin 1 [Sestili 2005]; Stx1 [Sestili 2005]; type II RIP [Sestili 2005]; type 2 RIP [Stirpe 2004]

Protein in Phytolacca dioica: isoform PD-L1 [Ruggieroa 2007]; P84854 (PD-L4, type I ribosome inactivating protein) [Chambery 2007b]; P84853, P84854 (P84853: ribosome-inactivating protein PD-L1/PD-L2; P84854: ribosome-inactivating protein PD-L3/PD-L4) [Di Maro 2009]; P84853 (several RIP isoforms, e.g. PD-L1/PD-L2 and PD-L3/PD-L4) [Severino 2010]
Natural substrates and products in Phytolacca dioica: removal of adenine from rRNA, inactivating ribosomal function in translation [Di Maro 2009]
Substrates and products in Phytolacca dioica: 28S rRNA + H2O -> ? [Chambery 2007b]; DNA + H2O -> ? [Chambery 2007b]; polyA + H2O -> ? [Chambery 2007b]; hsDNA + H2O -> ? [Di Maro 2009]; poly(A) substrate + H2O -> ? [Di Maro 2009]; rRNA + H2O -> ? (Escherichia coli 16S and 23S rRNA) [Di Maro 2009]; the enzyme inhibits protein synthesis in a rabbit reticulocyte. Structure-function relationship, influence of carbohydrate moieties, overview [Severino 2010]
Source tissue in Phytolacca dioica: leaf (spring leaf) [Ruggieroa 2007]; leaf [Chambery 2007b, Di Maro 2009, Severino 2010]
Post-translational modification in Phytolacca dioica: glycoprotein (protein carries glycan chains on residues N10, N43, N255, each with a mass of 1171 Da) [Ruggieroa 2007]; glycoprotein [Di Maro 2009]; glycoprotein (the isozymes differ in their N-glycosylation pattern, overview) [Severino 2010]
Variants in Phytolacca dioica: S211A (no influence on N-beta-glycosidase activity, but reduction of adenine polynucleotide glycosylase activity. Residual activity on deadenylation is 33% on polyA, 73% on DNA, and 66% on rRNA) [Chambery 2007b]
Subunits in Phytolacca dioica: isozyme structure analysis by ESI/Q-TOF mass spectrometric and circular dichroism analysis, structure-function relationship, influence of carbohydrate moieties, overview [Severino 2010]
Molecular weight in Phytolacca dioica: 30360 Da (PD-L 3 measured with ESI-Q-TOF MS, including two disulfide bridges (-4) and two glycosidic chains (+2342), corresponding to calculated value of amino acids 29190 Da) [Di Maro 2009]; 31560 Da (PD-L 2 measured with ESI-Q-TOF MS, including two disulfide bridges (-4) and two glycosidic chains (+2342), corresponding to calculated value of amino acids 29222 Da) [Di Maro 2009]
Crystal structure in Phytolacca dioica: space group C2, two molecules per asymmetric unit [Ruggieroa 2007]; modeling and docking analysis on interaction of residue S211 with W207 located within the active site [Chambery 2007b]
Cloning in Phytolacca dioica: expression of isozymes in Escherichia coli strain BL21(DE3). Synthesis and expression of a PD-L1 synthetic gene in Escherichia coli strain BL21(DE3) [Severino 2010]
Purification in Phytolacca dioica: from spring leaf [Ruggieroa 2007]; recombinant isozymes from Escherichia coli strain BL21(DE3), purification after overexpression affords refolding by glutathione in refolding buffer, followd by ultrafiltration and cation exchange chromatography [Severino 2010]
Names used in Phytolacca dioica: PD-L1 [Ruggieroa 2007, Severino 2010]; PD-L4 [Chambery 2007b]; PD-L [Di Maro 2009]; ribosome inactivating protein [Di Maro 2009]; RIP [Di Maro 2009]; type 1 ribosome-inactivating protein [Severino 2010]

Protein in Adenia volkensii: studied in [Hartley 2004, Battelli 2004, Stirpe 2004, Chambery 2007a, Horrix 2011]
Reaction and mechanism in Adenia volkensii: A4324 in 28S rRNA + H2O = deadenylated 28S rRNA + adenine (catalytic mechanism) [Stirpe 2004]
Natural substrates and products in Adenia volkensii: the enzyme binds specifically to terminal Gal of the target cell surface receptor [Hartley 2004]; the enzyme inhibits the target cell protein synthesis and causes apoptosis, interaction of volkensin with HeLa cells: binding to cell surface receptors, uptake by endocytosis and accumulation, intracellular localization in the Golgi apparatus and translocation via endoplamic reticulum into the cytosol, degradation and exocytosis, overview [Battelli 2004]; large rRNA + H2O -> ? (the enzyme highly inhibits protein synthesis by ribosome inactivation via depurination of rRNA at a specific site) [Stirpe 2004]; the enzyme inhibits protein synthesis of the targeted cells and is highly cytotoxic, high doses of volkensin are lethal e.g. in rats, retrograde transport of modeccin when injected in the central nervous system of mice [Stirpe 2004]; 28S rRNA + H2O -> apurinic 28S rRNA + adenine (depurination of a specific adenine in 28S rRNA) [Horrix 2011]
Substrates and products in Adenia volkensii: DNA + H2O -> ? (primarily DNA substrate, polynucleotide:adenosine glycosidase activity) [Hartley 2004]; naked rRNA + H2O -> ? (primarily DNA substrate, polynucleotide:adenosine glycosidase activity) [Hartley 2004]; polyA + H2O -> ? (primarily DNA substrate, polynucleotide:adenosine glycosidase activity) [Hartley 2004]
Function in Adenia volkensii: physiological function (volkensin induces the (protein kinase RNA-activated)-like endoplasmic reticulum kinase branch of the unfolded protein response, and activates the activating transcription factor 6 pathway of the unfolded protein response, but not the inositol-requiring protein 1 branch) [Horrix 2011]
Source tissue in Adenia volkensii: root [Hartley 2004]
Subunits in Adenia volkensii: structure comparison and analysis [Hartley 2004]; dimer [Battelli 2004]; dimer (subunit A and subunit B connected by a disulfide bridge) [Stirpe 2004]; x * 28000, A chain, + x * 29000, B chain, SDS-PAGE [Chambery 2007a]; volkensin binds strongly to asialofetuin, but does not show any affnity to fetuin, carboxypeptidase Y and transferrin [Chambery 2007a]
Molecular weight in Adenia volkensii: 28000 Da (x * 28000, A chain, + x * 29000, B chain, SDS-PAGE) [Chambery 2007a]; 29000 Da (x * 28000, A chain, + x * 29000, B chain, SDS-PAGE) [Chambery 2007a]; 60000 Da (PAGE) [Chambery 2007a]
Temperature optimum in Adenia volkensii: 37 °C (in vivo assay at) [Battelli 2004]
Cloning in Adenia volkensii: separate expression of A and B chain in Escherichia coli [Chambery 2007a]
Renaturation in Adenia volkensii: in vitro reconstitution of volkensin from separately expressed A and B chain in presence of a GSH/GSSH reduced/oxidized system [Chambery 2007a]
Names used in Adenia volkensii: cytotoxic ribosome-inactivating lectin [Hartley 2004]; PGase [Hartley 2004]; polynucleotide:adenosine glycosidase [Hartley 2004]; type II ribosome-inactivating protein [Hartley 2004, Battelli 2004, Stirpe 2004]; volkensin [Hartley 2004, Battelli 2004, Stirpe 2004, Horrix 2011]; type 2 RIP [Battelli 2004, Stirpe 2004]; ribosome-inactivating protein type II [Horrix 2011]; RIP [Horrix 2011]

Protein in Mirabilis expansa: type I ribosome-inactivating protein ME1 [Park 2004a]; Q8GV51 (andean root crop, type I ribosome-inactivating protein ME1) [Vepachedu 2005]; studied in [Stirpe 2004]
Reaction and mechanism in Mirabilis expansa: A4324 in 28S rRNA + H2O = deadenylated 28S rRNA + adenine (catalytic mechanism) [Stirpe 2004]
Natural substrates and products in Mirabilis expansa: 28S rRNA + H2O -> ? (inactivation of protein translation in targeted cells, e.g. bacterial cells, where the toxin is transported into the cytosol) [Vepachedu 2005]; MAP shows antifungal activity and inactivates fungal ribosomes [Stirpe 2004]
Substrates and products in Mirabilis expansa: 28S rRNA + H2O -> ? (substrate is from Saccharomyces cerevisiae YPH500 ribosomes, depurination of an adenine of the 28S rRNA, substrate structure oveview) [Park 2004a]; substrate specificity, no activity with double-stranded heat-denatured DNA, the N-glycosidase activity of the ribosome-inactivating protein ME1 targets single-stranded regions of nucleic acids independent of sequence or structural motifs [Park 2004a]; non-ribosomal RNA + H2O -> ? (e.g. mRNA: Phytophthora cryptotogea B26 RNA, or Arabidopsis thaliana RNA, single-stranded, identification of cleavage sites, overview) [Park 2004a]; single-stranded DNA + H2O -> ? (at 90°C heat-denatured substrate) [Park 2004a]; un-capped RNA + H2O -> ? [Park 2004a]; 28S rRNA + H2O -> ? (Saccharomyces cerevisiae ribosomes, depurination of rRNA) [Vepachedu 2005]; no activity with Escherichia coli ribosomes by native and recombinant enzyme [Vepachedu 2005]
Source tissue in Mirabilis expansa: root (storage root) [Park 2004a, Vepachedu 2005]; storage tissue [Park 2004a, Vepachedu 2005]
Subunits in Mirabilis expansa: structure modeling of ME1 [Vepachedu 2005]; monomer (subunit A) [Stirpe 2004]
pH optimum in Mirabilis expansa: 7.6 (assay at) [Park 2004a]; 7.2 (assay at) [Vepachedu 2005]
Temperature optimum in Mirabilis expansa: 30 °C (assay at) [Park 2004a, Vepachedu 2005]
Cloning in Mirabilis expansa: expression of His6-tagged ME1 in Escherichia coli strain BL21(DE3) for which ME1 is nontoxic [Vepachedu 2005]
Purification in Mirabilis expansa: native enzyme from storage roots by immunoaffinity chromatography using a polyclonal anti-ME1 antibody resin [Park 2004a]; recombinant His6-tagged ME1 from Escherichia coli strain BL21(DE3) by immunoaffinity chromatography, using a polyclonal anti-ME1 antibody resin, and anion exchange chromatography [Vepachedu 2005]
Application in Mirabilis expansa: agriculture (MAP shows antifungal activity) [Stirpe 2004]; medicine (MAP shows antifungal activity) [Stirpe 2004]
Names used in Mirabilis expansa: ME1 [Park 2004a, Vepachedu 2005]; RNA N-glycosidase [Park 2004a]; type I ribosome-inactivating protein [Park 2004a, Vepachedu 2005, Stirpe 2004]; type I RIP [Park 2004a, Vepachedu 2005]; MAP [Stirpe 2004]; type 1 RIP [Stirpe 2004]

References:
[Xu 2000] Xu, Y.Z.; Liu, W.Y. Effects of the active aldehyde group generated by RNA N-glycosidase in the sarcin/ricin domain of rat 28S ribosomal RNA on peptide elongation (2000), Biol. Chem., 381, 113-119.
[Endo 1988c] Endo, Y.; Tsurugi, K.; Lambert, J.M. The site of action of six different ribosome-inactivating proteins from plants on eukaryotic ribosomes: the RNA N-glycosidase activity of the proteins (1988), Biochem. Biophys. Res. Commun., 150, 1032-1036.
[Brigotti 1995] Brigotti, M.; Carnicelli, D.; Alvergna, P.; Pallanca, A.; Lorenzetti, R.; Denaro, M.; Sperti, S.; Montanaro, L. 3-immature tRNA(Trp) is required for ribosome inactivation by gelonin,a plant RNA N-glycosidase (1995), Biochem. J., 310, 249-253.
[Ling 1995] Ling, J.; Liu, W.Y.; Wang, T.P. Simultaneous existence of two types of ribosome-inactivating proteins in the seeds of Cinnamonum camphora-characterization of the enzymatic activities of these cytotoxic proteins (1995), Biochim. Biophys. Acta, 1252, 15-22.
[Brigotti 1996] Brigotti, M.; Carnicelli, D.; Alvergna, P.; Pallanca, A.; Sperti, S.; Montanaro, L. tRNA(Trp) as cofactor of gelonin, a ribosome-inactivating protein with RNA-N-glycosidase activity. Features required for the cofactor activity (1996), Biochem. Mol. Biol. Int., 40, 181-188.
[Pu 1998] Pu, Z.; Xie, L.; Wang, E.d.; Liu, W.Y. Purification and activity study of the A- and B-chains of cinnamomin, a type II ribosome-inactivating protein (1998), Biol. Chem., 379, 1413-1418.
[Barbieri 2000] Barbieri, L.; Valbonesi, P.; Righi, F.; Zuccheri, G.; Monti, F.; Gorini, P.; Samori, B.; Stirpe, F. Polynucleotide:Adenosine glycosidase is the sole activity of ribosome-inactivating proteins on DNA (2000), J. Biochem., 128, 883-889.
[Peumans 2001] Peumans, W.J.; Hao, Q.; Van Damme, E.J. Ribosome-inactivating proteins from plants: more than RNA N-glycosidases? (2001), FASEB J., 15, 1493-1506.
[Xie 2001] Xie, L.; Wang, B.Z.; Hu, R.G.; Ji, H.B.; Zhang, L.; Liu, W.Y. Structural and functional studies of cinnamomin, a new type II ribosome-inactivating protein isolated from the seeds of the camphor tree (2001), Eur. J. Biochem., 268, 5723-5733.
[Zhang 2001] Zhang, A.H.; Tang, S.; Liu, W.y. Substrate-structure dependence of ribotoxins on cleaving RNA in C. camphora ribosome (2001), J. Nat. Toxins, 10, 119-125.
[Wang 2006a] Wang, B.Z.; Zou, W.G.; Liu, W.Y.; Liu, X.Y. The lower cytotoxicity of cinnamomin (a type II RIP) is due to its B-chain (2006), Arch. Biochem. Biophys., 451, 91-96.
[Daubenfeld 2005] Daubenfeld, T.; Hossann, M.; Trommer, W.E.; Niedner-Schatteburg, G. On the contentious sequence and glycosylation motif of the ribosome inactivating plant protein gelonin (2005), Biochem. Biophys. Res. Commun., 333, 984-989.
[Yamasaki 2004] Yamasaki, C.; Nishikawa, K.; Zeng, X.T.; Katayama, Y.; Natori, Y.; Komatsu, N.; Oda, T. Induction of cytokines by toxins that have an identical RNA N-glycosidase activity: Shiga toxin, ricin, and modeccin (2004), Biochim. Biophys. Acta, 1671, 44-50.
[Hartley 2004] Hartley, M.R.; Lord, J.M. Cytotoxic ribosome-inactivating lectins from plants (2004), Biochim. Biophys. Acta, 1701, 1-14.
[Battelli 2004] Battelli, M.G.; Musiani, S.; Buonamici, L.; Santi, S.; Riccio, M.; Maraldi, N.M.; Girbes, T.; Stirpe, F. Interaction of volkensin with HeLa cells: binding, uptake, intracellular localization, degradation and exocytosis (2004), Cell. Mol. Life Sci., 61, 1975-1984.
[Sestili 2005] Sestili, P.; Alfieri, R.; Carnicelli, D.; Martinelli, C.; Barbieri, L.; Stirpe, F.; Bonelli, M.; Petronini, P.G.; Brigotti, M. Shiga toxin 1 and ricin inhibit the repair of H2O2-induced DNA single strand breaks in cultured mammalian cells (2005), DNA Repair, 4, 271-277.
[Park 2004a] Park, S.W.; Vepachedu, R.; Owens, R.A.; Vivanco, J.M. The N-glycosidase activity of the ribosome-inactivating protein ME1 targets single-stranded regions of nucleic acids independent of sequence or structural motifs (2004), J. Biol. Chem., 279, 34165-34174.
[Guo 2004] Guo, C.; Li, Z.; Shi, Y.; Xu, M.; Wise, J.G.; Trommer, W.E.; Yuan, J. Intein-mediated fusion expression, high efficient refolding, and one-step purification of gelonin toxin (2004), Protein Expr. Purif., 37, 361-367.
[Vepachedu 2005] Vepachedu, R.; Park, S.W.; Sharma, N.; Vivanco, J.M. Bacterial expression and enzymatic activity analysis of ME1, a ribosome-inactivating protein from Mirabilis expansa (2005), Protein Expr. Purif., 40, 142-151.
[Stirpe 2004] Stirpe, F. Ribosome-inactivating proteins (2004), Toxicon, 44, 371-383.
[Wang 2008] Wang, T.; Zou, Y.S.; Zhu, D.W.; Azzi, A.; Liu, W.Y.; Lin, S.X. Cinnamomin: separation, crystallization and preliminary X-ray diffraction study (2008), Amino Acids, 34, 239-243.
[Nimmanapalli 2007] Nimmanapalli, R.; Lyu, M.A.; Du, M.; Keating, M.J.; Rosenblum, M.G.; Gandhi, V. The growth factor fusion construct containing B-lymphocyte stimulator (BLyS) and the toxin rGel induces apoptosis specifically in BAFF-R-positive CLL cells (2007), Blood, 109, 2557-2564.
[Chambery 2007a] Chambery, A.; Severino, V.; Stirpe, F.; Parente, A. Cloning and expression of the B chain of volkensin, type 2 ribosome inactivating protein from Adenia volkensii harms: co-folding with the A chain for heterodimer reconstitution (2007), Protein Expr. Purif., 51, 209-215.
[Ruggieroa 2007] Ruggieroa, A.; Chambery, A.; Di Maro, A.; Mastroianni, A.; Parente, A.; Berisio, R. Crystallization and preliminary X-ray diffraction analysis of PD-L1, a highly glycosylated ribosome inactivating protein with DNase activity (2007), Protein Pept. Lett., 14, 407-409.
[Chambery 2007b] Chambery, A.; Pisante, M.; Di Maro, A.; Di Zazzo, E.; Ruvo, M.; Costantini, S.; Colonna, G.; Parente, A. Invariant Ser211 is involved in the catalysis of PD-L4, type I RIP from Phytolacca dioica leaves (2007), Proteins, 67, 209-218.
[Di Maro 2009] Di Maro, A.; Chambery, A.; Carafa, V.; Costantini, S.; Colonna, G.; Parente, A. Structural characterization and comparative modeling of PD-Ls 1-3, type 1 ribosome-inactivating proteins from summer leaves of Phytolacca dioica L (2009), Biochimie, 91, 352-363.
[Bertholdo-Vargas 2009] Bertholdo-Vargas, L.R.; Martins, J.N.; Bordin, D.; Salvador, M.; Schafer, A.E.; Barros, N.M.; Barbieri, L.; Stirpe, F.; Carlini, C.R. Type 1 ribosome-inactivating proteins - entomotoxic, oxidative and genotoxic action on Anticarsia gemmatalis (Huebner) and Spodoptera frugiperda (J.E. Smith) (Lepidoptera: Noctuidae) (2009), J. Insect Physiol., 55, 51-58.
[Severino 2010] Severino, V.; Chambery, A.; Di Maro, A.; Marasco, D.; Ruggiero, A.; Berisio, R.; Giansanti, F.; Ippoliti, R.; Parente, A. The role of the glycan moiety on the structure-function relationships of PD-L1, type 1 ribosome-inactivating protein from P. dioica leaves (2010), Mol. Biosyst., 6, 570-579.
[Arfilli 2010] Arfilli, V.; Carnicelli, D.; Rocchi, L.; Ricci, F.; Pagliaro, P.; Tazzari, P.L.; Brigotti, M. Shiga toxin 1 and ricin A chain bind to human polymorphonuclear leucocytes through a common receptor (2010), Biochem. J., 432, 173-180.
[Horrix 2011] Horrix, C.; Raviv, Z.; Flescher, E.; Voss, C.; Berger, M. Plant ribosome-inactivating proteins type II induce the unfolded protein response in human cancer cells (2011), Cell. Mol. Life Sci., 68, 1269-1281.
[Stirpe 2013] Stirpe, F. Ribosome-inactivating proteins: from toxins to useful proteins (2013), Toxicon, 67, 12-16.
[Liu 2017] Liu, W.Y. Research on ribosome-inactivating proteins from angiospermae to gymnospermae and cryptogamia (2017), Am. J. Transl. Res., 9, 5719-5742 .